Reaction: ATP + L-Glutamate + tRNA(Gln) <-> Diphosphate + AMP + L-Glutamyl-tRNA(Gln) (SABIO-RK)

Bacillus subtilis: glutamate---tRNAGln ligase (EC 6.1.1.24), gltX (P22250). Source: A single glutamyl-tRNA synthetase aminoacylates tRNAGlu and tRNAGln in Bacillus subtilis and efficiently misacylates Escherichia coli tRNAGln1 in vitro (PMID 3079749).
  tRNA(Gln) + L-Glutamate + ATP => AMP + Diphosphate + L-Glutamyl-tRNA(Gln); activated by Regulatory factor beta; rate law Michaelis-Menten; pH 7.2, 30 °C; concentration(L-Glutamate) 0.001 M, concentration(tRNA(Gln)) 2.5e-06 M, Km(tRNA(Gln)) 6.5e-07 M, kcat 0.04 s^-1, concentration(ATP) 0.002 M
  tRNA(Gln) + ATP + L-Glutamate => AMP + L-Glutamyl-tRNA(Gln) + Diphosphate; rate law Michaelis-Menten; pH 7.2, 30 °C; concentration(tRNA(Gln)) 2.5e-06 M, concentration(L-Glutamate) 0.001 M, concentration(ATP) 0.002 M, Km(tRNA(Gln)) 4.5e-07 M, kcat 0.04 s^-1
  ATP + tRNA(Gln) + L-Glutamate => AMP + Diphosphate + L-Glutamyl-tRNA(Gln); activated by Regulatory factor beta; rate law Michaelis-Menten; pH 7.2, 30 °C; concentration(tRNA(Gln)) 2.5e-06 M, kcat 0.07 s^-1, concentration(L-Glutamate) 0.001 M, Km(tRNA(Gln)) 1.5e-06 M, concentration(ATP) 0.002 M
Thermosynechococcus elongatus: glutamate---tRNA ligase (EC 6.1.1.17).
  L-Glutamate + tRNA(Gln) + ATP => L-Glutamyl-tRNA(Gln) + AMP + Diphosphate; rate law Michaelis-Menten; recombinant; pH 7.5, 37 °C; Km(tRNA(Gln)) 3.7e-06 ± 4e-07 M, concentration(ATP) 0.005 M, kcat/Km(tRNA(Gln)) 9700 ± 700 M^-1 s^-1, concentration(unknown compound) 1.8e-06 M, concentration(L-Glutamate) 3e-05 M, concentration(tRNA(Gln)) 2e-07 to 7e-06 M, kcat 0.036 ± 0.003 s^-1